ptena (ZFIN:ZDB-GENE-030131-3776)
GO-CAM causal activity model. Organism: Danio rerio.

Annotated activities:
- ptena has lipid phosphatase activity [PMID 16193492]
- ptena acts causally upstream of or within blood vessel development [PMID 16193492]
- ptena acts causally upstream of or within phosphatidylinositol dephosphorylation [PMID 16193492]
- ptena acts causally upstream of or within myeloid cell development [PMID 24598081]
- ptena acts causally upstream of or within hemopoiesis [PMID 24124088]
- ptena acts causally upstream of or within negative regulation of angiogenesis [PMID 23720233]
- ptena acts causally upstream of or within lifelong otolith mineralization [PMID 16193492]
- ptena acts causally upstream of or within axon regeneration [PMID 24929056]
- ptena acts causally upstream of or within myeloid cell activation involved in immune response [PMID 24598081]
- ptena acts causally upstream of or within regulation of phosphatidylinositol 3-kinase/protein kinase B signal transduction [PMID 16193492]